Organism: Mus musculus
Source: PhosphoSitePlus regulatory sites

Modified sites with a known effect (9):
- S64 phosphorylation: EPDLKKEsEEDKFPV | domain Sox_N | function: activity, induced | process: transcription, altered | note: promotes expression of osteochondrogenic markers | PMID 19113914
- R74 methylation: DKFPVCIrEAVSQVL | domain Sox_N | function: molecular association, regulation | process: cell cycle regulation; cell growth, induced; transcription, induced | protein binding: CTNNB1 (disrupted) | note: promotes cyclin D1 expression, regulates endochondral ossification, chondrocyte/cartilage development during embryogenesis | PMID 19725955
- R152 methylation: LLNESEKrPFVEEAE | domain HMG_box | function: molecular association, regulation | process: cell cycle regulation; cell growth, induced; transcription, induced | protein binding: CTNNB1 (disrupted) | note: promotes cyclin D1 expression, regulates endochondral ossification, chondrocyte/cartilage development during embryogenesis | PMID 19725955
- R177 methylation: PDYKYQPrRRKSVKN | function: molecular association, regulation | process: cell cycle regulation; cell growth, induced; transcription, induced | protein binding: CTNNB1 (disrupted) | note: promotes cyclin D1 expression, regulates endochondral ossification, chondrocyte/cartilage development during embryogenesis | PMID 19725955
- R178 methylation: DYKYQPRrRKSVKNG | function: molecular association, regulation | process: cell cycle regulation; cell growth, induced; transcription, induced | protein binding: CTNNB1 (disrupted) | note: promotes cyclin D1 expression, regulates endochondral ossification, chondrocyte/cartilage development during embryogenesis | PMID 19725955
- R179 methylation: YKYQPRRrKSVKNGQ | function: molecular association, regulation | process: cell cycle regulation; cell growth, induced; transcription, induced | protein binding: CTNNB1 (disrupted) | note: promotes cyclin D1 expression, regulates endochondral ossification, chondrocyte/cartilage development during embryogenesis | PMID 19725955
- S181 phosphorylation: YQPRRRKsVKNGQAE | function: activity, induced; intracellular localization | process: carcinogenesis, induced; cell differentiation, induced; transcription, induced | PMID 30412364; 33985544; 34254999
- S211 phosphorylation: FKALQADsPHSSSGM | function: activity, induced | process: transcription, altered | note: promotes expression of osteochondrogenic markers | PMID 19113914
- S492 phosphorylation: PSIPQTHsPQHWEQP | function: protein degradation; molecular association, regulation | process: cell differentiation, inhibited; transcription, altered | protein binding: SMAD3 (disrupted) | PMID 35803931

Protein: Sox9 (SRY (sex determining region Y)-box 9)
Protein type: DNA-binding; Transcription factor
UniProt: Q04887
